Reaction: NADP(+) + Dodecanoyl-ACP = trans-Dodec-2-enoyl-[acp] + NADPH
Not balanced or not checked.

The same reaction in each source database:
- ModelSEED: NADP + Dodecanoyl-ACP = NADPH + 2 H+ + (2E)-Dodecenoyl-[acp]
- ModelSEED: NADPH + 2 H+ + (2E)-Dodecenoyl-[acp] = NADP + Dodecanoyl-ACP

Names: Dodecanoyl-[acyl-carrier protein]: malonyl-CoA C-acyltransferase(decarboxylating, oxoacyl- and enoyl-reducing and thioester-hydrolysing); C-acyltransferase(decarboxylating, oxoacyl- and enoyl-reducing and; Dodecanoyl-[acyl-carrier protein]: malonyl-CoA; Enoyl-[acyl-carrier protein] reductase [NADPH, B-specific]; Enoyl-[acyl-carrier-protein] reductase [NADH]; R04725; dodecanoyl-[acp]:NADP+ trans-2-oxidoreductase; enoyl-[acyl-carrier-protein] reductase (NADPH) (n-C12:0); thioester-hydrolysing); trans dodec-2-enoyl-[acyl-carrier protein] reductase (NADPH, B-specific); Enoyl-[acyl-carrier protein] reductase [NADPH, B-specific], mitochondrial; ETR1_5; R_EAR120y; enoyl-[acyl-carrier-protein] reductase (NADPH, Si-specific); enoyl-[acyl-carrier-protein] reductase (NADPH, Re-specific); fatty-acid synthase system; fatty-acyl-CoA synthase system
EC numbers: 1.3.1.10 (enoyl-[acyl-carrier-protein] reductase (NADPH, Si-specific)); 1.3.1.39 (enoyl-[acyl-carrier-protein] reductase (NADPH, Re-specific)); 2.3.1.85 (fatty-acid synthase system); 2.3.1.86 (fatty-acyl-CoA synthase system)
Source identifiers: ModelSEED rxn05355, ModelSEED rxn30115, ModelSEED rxn34710
MetaNetX MNXR148949
